L-proline biosynthesis in Clostridium perfringens (strain SM101 / Type A)

Class: Amino-acid biosynthesis

Sub-pathway: L-glutamate 5-semialdehyde from L-glutamate
Step 2 of 2: Gamma-glutamyl phosphate reductase, gene proA (CPR_2582), UniProt Q0SPX8, EC 1.2.1.41
  L-glutamate 5-semialdehyde + phosphate + NADP(+) = L-glutamyl 5-phosphate + NADPH + H(+) [RHEA:19541]
  Location: Cytoplasm
  Evidence for the pathway: by sequence model
